# Phosphoglycerate kinase (gene PGK, UniProt Q8A753, HMDBP13042)

Organism: Bacteroides thetaiotaomicron VPI-5482
EC: 2.7.2.3
Domains: PGK (PF00162)

## Pathways
Biosynthesis of amino acids (map01230); Biosynthesis of secondary metabolites (map01110); Carbon metabolism (map01200); glycolysis; Glycolysis / Gluconeogenesis (map00010); Microbial metabolism in diverse environments (map01120)

## Gene Ontology
Biological process: gluconeogenesis; glycolysis
Cellular component: cytosol
Molecular function: ATP binding; ADP binding; phosphoglycerate kinase activity

## References
PMID 12663928